Computational model for the evaluation of complement system regulation under homeostasis, disease, and drug intervention
A computational model for the evaluation of complement system regulation under homeostasis, disease, and drug intervention. Nehemiah Zewde, et al. PLoS One. 2018;13(6):e0198644. PMC5991421, F1

A complete explanation of the various steps, grouped in modules of initiation (fluid phase), amplification, termination, and regulation can be found below in Methods (Biochemical Model, Section 5.2). Initiation of the alternative pathway (blue) is induced through the tick-over reaction of C3, while classical pathway (yellow) is activated through the spontaneous intramolecular activation of complement complex C1. The tick-over of C3 in the alternative pathway forms the C3 convertase, C3(H2O)Bb, that cleaves C3 to generate nascent fluid phase C3b (nfC3b) and C3a, whereas activation of C1 cleaves C4 into nascent fluid phase C4b (nfC4b) and C4a. Subsequently, nfC3b and nfC4b can bind to host cells, form dimers such as C3bC4b (green), C3bC3b, and C4bC4b, or generate fluid phase C3b and C4b (fC3b and fC4b). Formation of fC3b and fC4b initiates a cascade of reactions that forms C3 and C5 convertases (fC3bBb and fC4bC2a). These enzymes (fC3bBb and fC4bC2a) further cleave plasma C3 to produce more nfC3b and C3a. Furthermore, fC3bBb and fC4bC2a can also cleave C5 to generate C5a and C5b. Continued propagation of complement through C5b leads to C5b-7 that can also attach to host cells and initiate a cascade of reactions to form MAC (C5b-9n). However, healthy host cells are shielded from complement attack due to fluid phase and surface bound complement regulators shown in red. Regulators FH, FHL-1, C4BP, C1-INH, CR1, and DAF provide early-phase checkpoints for complement activation and propagation, while late-step regulation of the terminal cascade is provided by fluid regulators Vn/Cn and surface bound regulator CD59. The nomenclature of complement system for selected proteins, fragments, and complexes is listed in .

Candidate Homo sapiens genes, from OCR of the figure and alias matching: FH, CR1, C3, C5, C6, C7, CD59
